Caption: Metabolic and respiratory chain plasticity is central to pathogenesis. A, Porphyromonas gingivalis undergoes a metabolic transition, forming a biofilm due to exogenous pyruvate availability. Upregulated pathways and metabolites are depicted in green, downregulated pathways and metabolites are depicted in red, and unaltered pathways and metabolites are shown in black. The presence of exogenous pyruvate shifts central carbon metabolism towards gluconeogenesis and anabolism. This causes a change in gene expression, particularly leading to higher expression of fimbrial adhesion genes (fimA), which is essential for biofilm formation (24). B, the respiratory chain of bacteria is highly flexible. Electrons enter the respiratory chain through dehydrogenases that oxidize the cognate electron donor. Various examples of electron donors are depicted in the figure. These electrons are passed through various dehydrogenases to the mobile electron carriers that shuttle them to the terminal oxidoreductases. These oxidases utilize the received electrons to reduce their cognate terminal electron acceptor. Examples of terminal electron acceptors are depicted in the figure. During electron transfer, the reduction potential-favored flow of electrons provides energy to pump protons into the periplasmic space. This creates a transmembrane proton motive force which is used to drive ATP synthesis via the ATP synthase (22, 23, 27). Gly-3P, glycerol-3-phosphate; TMAO, trimethylamine N-oxide
Paper: Interplay of niche and respiratory network in shaping bacterial colonization. Stuti Srivastav, et al. J Biol Chem. 2025 Jan;301(1). PMC11742581, F2
Pathway figure: Metabolic and respiratory chain plasticity is central to pathogenesis
